# NtrC regulon

Organism: Proteus mirabilis HI4320
Source: RegPrecise 3
Regulator type: Transcription factor
Regulation mode: activator (repressor)
Size: 5 genes in 3 operons
Method: comparative genomics reconstruction; positions are relative to the first gene's start codon

Regulated operons:
Operon ntrB-ntrC
  Site: TGCACTAAAATGGTGCA at -32 (score 6.1)
  ntrB (PMI2883): Nitrogen regulation protein NR(II) (EC 2.7.3.-)
  ntrC (PMI2884): Nitrogen regulation protein NR(I), Fis family
Operon glnA
  Sites: TGCACCAAAATTGTGCA at -223 (score 5.9); TGCACCAAATTTGTGCA at -189 (score 5.8)
  glnA (PMI2882): Glutamine synthetase type I (EC 6.3.1.2)
Operon glnK-amtB
  Site: TGCACTAAGTTAGTGAG at -114 (score 4.7)
  glnK (PMI0126): nitrogen regulatory protein P-II
  amtB (PMI0127): Ammonium transporter

Biological process: Nitrogen assimilation
Effector: Phosphorylated NtrB, signal histidine kinase
Regulator family: Fis
Regulator locus tag: PMI2884
Regulog: NtrC - Enterobacteriales
